MNXR186126: cholesterol 7alpha-monooxygenase

Reaction: Reduced flavin + 7-dehydrocholesterol + O2 = Flavin + 7-oxocholesterol + H2O
Not balanced or not checked.
Compounds:
- Reduced flavin (MNXM728242; seedM:cpd21035), C12H11N4O2*, charge 0, SMILES [*]N1C2=CC(C)=C(C)C=C2NC2C(=O)NC(=O)N=C21
- 7-dehydrocholesterol (MNXM730454; chebi:17759), C27H44O, charge 0, SMILES CC(C)CCC[C@@H](C)[C@H]1CC[C@H]2C3=CC=C4C[C@@H](O)CC[C@]4(C)[C@H]3CC[C@]12C
- O2 (MNXM735438; chebi:15379), O2, charge 0, SMILES O=O
- Flavin (MNXM729101; seedM:cpd11630), C12H9N4O2*, charge 0, SMILES [*]N1C2=CC(C)=C(C)C=C2N=C2C(=O)NC(=O)N=C21
- 7-oxocholesterol (MNXM735295; chebi:64294), C27H44O2, charge 0, SMILES CC(C)CCC[C@@H](C)[C@H]1CC[C@H]2[C@@H]3C(=O)C=C4C[C@@H](O)CC[C@]4(C)[C@H]3CC[C@]12C
- H2O (WATER; mnx:WATER), H2O, charge 0, SMILES [H]O[H]
EC numbers: 1.14.14.23 (cholesterol 7alpha-monooxygenase)

The same reaction in each source database:
- ModelSEED rxn45127: O2 + Provitamin D3 + Reduced flavin = H2O + H+ + Flavin + 3beta-hydroxycholest-5-en-7-one
